Target: ANGPTL3
Organism: Homo sapiens
Identifier: Q9Y5C1
Protein name: Angiopoietin-related protein 3

Regulation collected from pathway and interaction resources:
Signalling regulators without a cited paper, each activates ANGPTL3: ANGPTL8 [KEGG]
AR (Androgen receptor) regulates transcription of ANGPTL3 [HTRIdb; PMID 20610535]
PPARD (Peroxisome proliferator-activated receptor delta) represses transcription of ANGPTL3 [ExTRI, GEREDB, NTNU.Curated; PMID 16806672]

Intercellular roles and location: extracellular, intracellular, ligand, receptor, secreted